Participants:
- 4-methylsulfanyl-2-oxobutanoate [4-methylthio-2-oxobutanoate]: CHEBI:16723; formula C5H7O3S, charge -1; SMILES CSCCC(=O)C(=O)[O-]
- L-kynurenine [L-kynurenine zwitterion]: CHEBI:57959; formula C10H12N2O3, charge 0; SMILES Nc1ccccc1C(=O)C[C@H]([NH3+])C(=O)[O-]
- 4-(2-aminophenyl)-2,4-dioxobutanoate: CHEBI:58147; formula C10H8NO4, charge -1; SMILES Nc1ccccc1C(=O)CC(=O)C(=O)[O-]
- L-methionine [L-methionine zwitterion]: CHEBI:57844; formula C5H11NO2S, charge 0; SMILES CSCC[C@H]([NH3+])C(=O)[O-]
Reaction SMILES (left to right): CSCCC(=O)C(=O)[O-].NC1=CC=CC=C1C(=O)C[C@H]([NH3+])C(=O)[O-]>>NC1=C(C(=O)CC(=O)C(=O)[O-])C=CC=C1.CSCC[C@H]([NH3+])C(=O)[O-]
Status: approved, chemically balanced.

Literature: PMID:18620547, PMID:12220660

These participants make up RHEA:69100: 4-methylsulfanyl-2-oxobutanoate + L-kynurenine = 4-(2-aminophenyl)-2,4-dioxobutanoate + L-methionine
Comment: RHEA:69100 part of RHEA:69096
